KRT35 (Homo sapiens): relations recorded in Comparative Toxicogenomics Database
Gene-to-gene relations here were derived automatically, often by joining two papers through a shared chemical. They need not mean that one gene acts on the other.

KRT35 is affected by CGP 52608 [PMID 28238834]; aflatoxin B1 [PMID 27153756]; benzo[a]pyrene [PMID 27901495]; bis(2-ethylhexyl) phthalate [PMID 31163220]; disodium selenite [PMID 18175754]; valproic acid [PMID 29154799].
KRT35 is in a complex with RORA.